ARSK (Homo sapiens): relations recorded in Comparative Toxicogenomics Database
This database curates links between chemicals and genes. Its gene-to-gene pairs are inferred by rule, often only because both genes are linked to the same chemical, so the cited papers may not show a direct effect.

ARSK is affected by (+)-catechin [PMID 24763279]; CGP 52608 [PMID 28238834]; N(alpha)-methyl-L-tryptophan [PMID 31054353]; all-trans-retinoic acid [PMID 33167477]; alpha phellandrene [PMID 25075043]; bisphenol A [PMID 29275510, 31601247, 34947998]; butanal [PMID 26079696]; copper(II) sulfate [PMID 19549813]; cyclosporin A [PMID 20106945, 21632981, 25562108]; fulvestrant [PMID 31601247]; methyl methanesulfonate [PMID 23649840]; methylparaben [PMID 31745603]; paracetamol [PMID 21420995, 22230336]; permethrin [PMID 37047231]; potassium chromate [PMID 22714537]; thimerosal [PMID 27188386]; trichostatin A [PMID 28542535]; valproic acid [PMID 19101580, 29154799].
ARSK is in a complex with RORA.